MNXR199786: L-proline--[L-prolyl-carrier protein] ligase

Reaction: L-proline (MNXM114) + a holo-PCP domain within [AprL NRPS] (MNXM1562719) + ATP (MNXM3) = diphosphate (MNXM11) + L-prolyl-[PCP domain within AprLK NRPS] (MNXM1563065) + AMP (MNXM728294)
Mass and charge balanced.
EC numbers: 6.2.1.53 (L-proline--[L-prolyl-carrier protein] ligase)

The same reaction in each source database:
- MetaCyc RXN-23095: L-proline + a holo-PCP domain within [AprL NRPS] + ATP => L-prolyl-[PCP domain within AprLK NRPS] + AMP + diphosphate
